Enzyme: ethanol O-acetyltransferase
EC 2.3.1.268
Class: Transferases > Acyltransferases > Transferring groups other than aminoacyl groups
Systematic name: acetyl-CoA:ethanol O-acetyltransferase
Also called: eat1 (gene name); ethanol acetyltransferase

[Reaction]
ethanol + acetyl-CoA = ethyl acetate + CoA

[Reactions in KEGG]
Acetyl-CoA + Ethanol <=> CoA + Ethyl acetate (R11957)

[Substrates]
ethanol; acetyl-CoA

[Products]
ethyl acetate; CoA

[Comment]
The enzyme, characterized from the yeast Wickerhamomyces anomalus, is responsible for most ethyl acetate synthesis in known ethyl acetate-producing yeasts. It is only distantly related to enzymes classified as EC 2.3.1.84, alcohol O-acetyltransferase. The enzyme also possesses thioesterase and esterase activities, which are inhibited by high ethanol concentrations.

[Orthologs]
ethanol O-acetyltransferase (EAT1, K22586): budding yeast EAT1

[History]
EC 2.3.1.268 created 2018

[References]
Kruis AJ et al. Ethyl acetate production by the elusive alcohol acetyltransferase from yeast. Metab Eng 41:92-101 (2017) PMID:28356220
